MNXR174783: monosaccharide-transporting ATPase

Reaction: H(+) (MNXM1) [side 1] + ADP (MNXM40333) [side 1] + L-glyceraldehyde (MNXM7478) [side 1] + phosphate (MNXM9) [side 1] = ATP (MNXM3) [side 1] + L-glyceraldehyde (MNXM7478) [side 2] + H2O (WATER) [side 1]
Mass and charge balanced. Transport between compartments.
Compounds:
- H(+) (MNXM1; mnx:PROTON), H, charge 1, SMILES [H+]
- ADP (MNXM40333; chebi:456216), C10H12N5O10P2, charge -3, SMILES NC1=NC=NC2=C1N=CN2[C@@H]1O[C@H](COP(=O)([O-])OP(=O)([O-])[O-])[C@@H](O)[C@H]1O
- L-glyceraldehyde (MNXM7478; chebi:27975), C3H6O3, charge 0, SMILES O=C[C@@H](O)CO
- phosphate (MNXM9; chebi:43474), HO4P, charge -2, SMILES [H]OP(=O)([O-])[O-]
- ATP (MNXM3; chebi:30616), C10H12N5O13P3, charge -4, SMILES NC1=NC=NC2=C1N=CN2[C@@H]1O[C@H](COP(=O)([O-])OP(=O)([O-])OP(=O)([O-])[O-])[C@@H](O)[C@H]1O
- H2O (WATER; mnx:WATER), H2O, charge 0, SMILES [H]O[H]
EC numbers: 3.6.3.17 (Transferred entry: 7.5.2.8)

The same reaction in each source database:
- ModelSEED rxn18463 (monosaccharide-transporting ATPase; 3.6.3.17-RXN.ce.metaexp.L-GLYCERALDEHYDE_L-GLYCERALDEHYDE; ATP phosphohydrolase (monosaccharide-importing)): H2O [inside] + ATP [inside] + L-Glycerose [outside] = ADP [inside] + Phosphate [inside] + H+ [inside] + L-Glycerose [inside]
